Caption: Pathogenetic mechanism of Samter’s triad. Aspirin inhibits the cyclooxygenase (COX) pathway and diverts arachidonic acid metabolites to the lipoxygenase (LO) pathway. By inhibition of COX-1, the production of prostaglandin E2 (PGE2) decreases. Low levels of PGE2 lead to increased synthesis of cysteinyl leukotrienes (Cys-LTs). The inhibition of COX-2 might lead to a structural change in the enzyme, which results in the increase of prostaglandin D2 (PGD2). PLA2, phospholipase A2; FLAP, 5-LO activating protein; HPETE, hydroperoxyeicosatetraenoic acid; PGG2, prostaglandin G2; LTA4, leukotriene A4; PGH2, prostaglandin H2; LTC4, leukotriene C4; ASA: acetylsalicylic acid, NSAID, nonsteroidal anti-inflammatory drug; LTB4, leukotriene B4; LTD4, leukotriene D4; LTE4, leukotriene E4.
Paper: Samter’s Triad: State of the Art. Sung-Dong Kim, et al. Clin Exp Otorhinolaryngol. 2018 Jun;11(2):71-80. PMC5951071, F2
Pathway figure: Pathogenetic mechanism of Samter’s triad
